Target: NUPR1
Organism: Homo sapiens
Identifier: O60356
Protein name: Nuclear protein 1

Regulation collected from pathway and interaction resources:
1. Signalling regulators without a cited paper, each activates NUPR1: ATF4 [Wang]
2. ATF4 (Cyclic AMP-dependent transcription factor ATF-4) induces transcription of NUPR1 [ARACNe-GTEx, ExTRI, HOCOMOCO, JASPAR, ReMap, SIGNOR, TRRUST, DoRothEA confidence A; PMID 19946894]
3. NR1D1 (Nuclear receptor subfamily 1 group D member 1) represses transcription of NUPR1 [ExTRI, NTNU.Curated; PMID 21408158]
4. NR2E3 (Photoreceptor-specific nuclear receptor) induces transcription of NUPR1 [ExTRI, NTNU.Curated; PMID 21408158]
5. ONECUT1 (Hepatocyte nuclear factor 6) represses transcription of NUPR1 [ExTRI, NTNU.Curated; PMID 19766716]
6. PAX8 (Paired box protein Pax-8) represses transcription of NUPR1 [ExTRI, NTNU.Curated; PMID 23868062]
7. hsa-miR-4443 targets the mRNA of NUPR1 [miRTarBase; PMID 36269411]
8. Binding partners, no direction known: MSL1 [HINT, Lit-BM-17; PMID 16478804, 19650074, 24205110]; PTMA [DIP, HINT, IntAct; PMID 16478804, 19650074]

Intercellular roles and location: intracellular
NetPath pathways: Tumor necrosis factor (TNF) alpha